# trichloroethene,NADPH:oxygen oxidoreductase (RH-hydroxylating or -epoxidizing)
KEGG reaction R07098

Equation
Trichloroethene + NADPH + Oxygen + H+ <=> TCE epoxide + NADP+ + H2O

Compounds
H2O (C00001, H2O)
NADPH (C00005, C21H30N7O17P3)
NADP+ (C00006, C21H29N7O17P3)
Oxygen (C00007, O2)
H+ (C00080, H)
Trichloroethene (C06790, C2HCl3)
TCE epoxide (C11148, C2HCl3O)

Substrate-product pairs
NADPH / NADP+ (RC00001)
Trichloroethene / TCE epoxide (RC01732)

Pathways
Metabolism of xenobiotics by cytochrome P450 (map00980)

Enzymes
methane monooxygenase (soluble) (EC 1.14.13.25)
unspecific monooxygenase (EC 1.14.14.1)
(EC 1.14.14.-)

Orthologs
cytochrome P450 family 1 subfamily A1 (CYP1A1, K07408): human CYP1A1
cytochrome P450 family 1 subfamily A2 (CYP1A2, K07409): human CYP1A2
cytochrome P450 family 2 subfamily E1 (CYP2E1, K07415): human CYP2E1

Comment
CYP2E1, CYP2F2/4, CYP2B1 (ec 1.14.14.1), CYP1A1/2
Soluble methane monooxygenase (ec 1.14.13.25)
NADH (ec 1.14.13.25, see R09141)
